Type: synthetic organic

Targets:
- CCK1 receptor [Cckar] (antagonist; pIC50 6.6; rat; PMID 1975695)
- CCK2 receptor [CCKBR] (antagonist, selective; pIC50 8.4; human; PMID 7681836)

Ligand: L-365260